# Diacylglycerol O-acyltransferase 1 (DGA1, YOR245C, UniProt Q08650) (part 2 of 2)

Organism: Saccharomyces cerevisiae S288C

## Reactions
long-chain fatty acyl-CoA + DG(12:0/22:0/0:0) => Coenzyme A + TG(12:0/16:0/22:0)
long-chain fatty acyl-CoA + DG(12:0/20:0/0:0) => Coenzyme A + TG(12:0/18:0/20:0)
long-chain fatty acyl-CoA + DG(14:0/22:0/0:0) => Coenzyme A + TG(14:0/14:0/22:0)
long-chain fatty acyl-CoA + DG(14:0/20:0/0:0) => Coenzyme A + TG(14:0/16:0/20:0)
long-chain fatty acyl-CoA + DG(14:0/18:0/0:0) => Coenzyme A + TG(14:0/18:0/18:0)
long-chain fatty acyl-CoA + DG(15:0/20:0/0:0) => Coenzyme A + TG(15:0/15:0/20:0)
long-chain fatty acyl-CoA + DG(16:0/18:0/0:0) => Coenzyme A + TG(16:0/16:0/18:0)
long-chain fatty acyl-CoA + DG(10:0/12:0/0:0) => Coenzyme A + TG(10:0/12:0/29:0)
long-chain fatty acyl-CoA + DG(10:0/14:0/0:0) => Coenzyme A + TG(10:0/14:0/27:0)
long-chain fatty acyl-CoA + DG(10:0/26:0/0:0) => Coenzyme A + TG(10:0/15:0/26:0)
long-chain fatty acyl-CoA + DG(10:0/25:0/0:0) => Coenzyme A + TG(10:0/16:0/25:0)
long-chain fatty acyl-CoA + DG(12:0/12:0/0:0) => Coenzyme A + TG(12:0/12:0/27:0)
long-chain fatty acyl-CoA + DG(12:0/14:0/0:0) => Coenzyme A + TG(12:0/14:0/25:0)
long-chain fatty acyl-CoA + DG(12:0/24:0/0:0) => Coenzyme A + TG(12:0/15:0/24:0)
long-chain fatty acyl-CoA + DG(14:0/22:0/0:0) => Coenzyme A + TG(14:0/15:0/22:0)
long-chain fatty acyl-CoA + DG(15:0/20:0/0:0) => Coenzyme A + TG(15:0/16:0/20:0)
long-chain fatty acyl-CoA + DG(15:0/18:0/0:0) => Coenzyme A + TG(15:0/18:0/18:0)
long-chain fatty acyl-CoA + DG(10:0/30:0/0:0) => Coenzyme A + TG(10:0/12:0/30:0)
long-chain fatty acyl-CoA + DG(10:0/28:0/0:0) => Coenzyme A + TG(10:0/14:0/28:0)
long-chain fatty acyl-CoA + DG(10:0/15:0/0:0) => Coenzyme A + TG(10:0/15:0/27:0)
long-chain fatty acyl-CoA + DG(10:0/26:0/0:0) => Coenzyme A + TG(10:0/16:0/26:0)
long-chain fatty acyl-CoA + DG(10:0/24:0/0:0) => Coenzyme A + TG(10:0/18:0/24:0)
long-chain fatty acyl-CoA + DG(10:0/22:0/0:0) => Coenzyme A + TG(10:0/20:0/22:0)
long-chain fatty acyl-CoA + DG(12:0/28:0/0:0) => Coenzyme A + TG(12:0/12:0/28:0)
long-chain fatty acyl-CoA + DG(12:0/26:0/0:0) => Coenzyme A + TG(12:0/14:0/26:0)
long-chain fatty acyl-CoA + DG(12:0/15:0/0:0) => Coenzyme A + TG(12:0/15:0/25:0)
long-chain fatty acyl-CoA + DG(12:0/24:0/0:0) => Coenzyme A + TG(12:0/16:0/24:0)
long-chain fatty acyl-CoA + DG(12:0/22:0/0:0) => Coenzyme A + TG(12:0/18:0/22:0)
long-chain fatty acyl-CoA + DG(12:0/20:0/0:0) => Coenzyme A + TG(12:0/20:0/20:0)
long-chain fatty acyl-CoA + DG(14:0/24:0/0:0) => Coenzyme A + TG(14:0/14:0/24:0)
long-chain fatty acyl-CoA + DG(14:0/22:0/0:0) => Coenzyme A + TG(14:0/16:0/22:0)
long-chain fatty acyl-CoA + DG(14:0/20:0/0:0) => Coenzyme A + TG(14:0/18:0/20:0)
long-chain fatty acyl-CoA + DG(15:0/22:0/0:0) => Coenzyme A + TG(15:0/15:0/22:0)
long-chain fatty acyl-CoA + DG(16:0/20:0/0:0) => Coenzyme A + TG(16:0/16:0/20:0)
long-chain fatty acyl-CoA + DG(16:0/18:0/0:0) => Coenzyme A + TG(16:0/18:0/18:0)
long-chain fatty acyl-CoA + DG(10:0/14:0/0:0) => Coenzyme A + TG(10:0/14:0/29:0)
long-chain fatty acyl-CoA + DG(10:0/28:0/0:0) => Coenzyme A + TG(10:0/15:0/28:0)
long-chain fatty acyl-CoA + DG(10:0/16:0/0:0) => Coenzyme A + TG(10:0/16:0/27:0)
long-chain fatty acyl-CoA + DG(10:0/25:0/0:0) => Coenzyme A + TG(10:0/18:0/25:0)
long-chain fatty acyl-CoA + DG(12:0/12:0/0:0) => Coenzyme A + TG(12:0/12:0/29:0)
long-chain fatty acyl-CoA + DG(12:0/14:0/0:0) => Coenzyme A + TG(12:0/14:0/27:0)
long-chain fatty acyl-CoA + DG(12:0/26:0/0:0) => Coenzyme A + TG(12:0/15:0/26:0)
long-chain fatty acyl-CoA + DG(12:0/16:0/0:0) => Coenzyme A + TG(12:0/16:0/25:0)
long-chain fatty acyl-CoA + DG(14:0/14:0/0:0) => Coenzyme A + TG(14:0/14:0/25:0)
long-chain fatty acyl-CoA + DG(14:0/24:0/0:0) => Coenzyme A + TG(14:0/15:0/24:0)
long-chain fatty acyl-CoA + DG(15:0/22:0/0:0) => Coenzyme A + TG(15:0/16:0/22:0)
long-chain fatty acyl-CoA + DG(15:0/20:0/0:0) => Coenzyme A + TG(15:0/18:0/20:0)
long-chain fatty acyl-CoA + DG(10:0/30:0/0:0) => Coenzyme A + TG(10:0/14:0/30:0)
long-chain fatty acyl-CoA + DG(10:0/15:0/0:0) => Coenzyme A + TG(10:0/15:0/29:0)
long-chain fatty acyl-CoA + DG(10:0/28:0/0:0) => Coenzyme A + TG(10:0/16:0/28:0)
long-chain fatty acyl-CoA + DG(10:0/26:0/0:0) => Coenzyme A + TG(10:0/18:0/26:0)
long-chain fatty acyl-CoA + DG(10:0/24:0/0:0) => Coenzyme A + TG(10:0/20:0/24:0)
long-chain fatty acyl-CoA + DG(10:0/22:0/0:0) => Coenzyme A + TG(10:0/22:0/22:0)
long-chain fatty acyl-CoA + DG(12:0/30:0/0:0) => Coenzyme A + TG(12:0/12:0/30:0)
long-chain fatty acyl-CoA + DG(12:0/28:0/0:0) => Coenzyme A + TG(12:0/14:0/28:0)
long-chain fatty acyl-CoA + DG(12:0/15:0/0:0) => Coenzyme A + TG(12:0/15:0/27:0)
long-chain fatty acyl-CoA + DG(12:0/26:0/0:0) => Coenzyme A + TG(12:0/16:0/26:0)
long-chain fatty acyl-CoA + DG(12:0/24:0/0:0) => Coenzyme A + TG(12:0/18:0/24:0)
long-chain fatty acyl-CoA + DG(12:0/22:0/0:0) => Coenzyme A + TG(12:0/20:0/22:0)
long-chain fatty acyl-CoA + DG(14:0/26:0/0:0) => Coenzyme A + TG(14:0/14:0/26:0)
long-chain fatty acyl-CoA + DG(14:0/15:0/0:0) => Coenzyme A + TG(14:0/15:0/25:0)
long-chain fatty acyl-CoA + DG(14:0/24:0/0:0) => Coenzyme A + TG(14:0/16:0/24:0)
long-chain fatty acyl-CoA + DG(14:0/22:0/0:0) => Coenzyme A + TG(14:0/18:0/22:0)
long-chain fatty acyl-CoA + DG(14:0/20:0/0:0) => Coenzyme A + TG(14:0/20:0/20:0)
long-chain fatty acyl-CoA + DG(15:0/24:0/0:0) => Coenzyme A + TG(15:0/15:0/24:0)
long-chain fatty acyl-CoA + DG(16:0/22:0/0:0) => Coenzyme A + TG(16:0/16:0/22:0)
long-chain fatty acyl-CoA + DG(16:0/20:0/0:0) => Coenzyme A + TG(16:0/18:0/20:0)
long-chain fatty acyl-CoA + DG(18:0/18:0/0:0) => Coenzyme A + TG(18:0/18:0/18:0)
long-chain fatty acyl-CoA + DG(10:0/30:0/0:0) => Coenzyme A + TG(10:0/15:0/30:0)
long-chain fatty acyl-CoA + DG(10:0/16:0/0:0) => Coenzyme A + TG(10:0/16:0/29:0)
long-chain fatty acyl-CoA + DG(10:0/18:0/0:0) => Coenzyme A + TG(10:0/18:0/27:0)
long-chain fatty acyl-CoA + DG(10:0/25:0/0:0) => Coenzyme A + TG(10:0/20:0/25:0)
long-chain fatty acyl-CoA + DG(12:0/14:0/0:0) => Coenzyme A + TG(12:0/14:0/29:0)
long-chain fatty acyl-CoA + DG(12:0/28:0/0:0) => Coenzyme A + TG(12:0/15:0/28:0)
long-chain fatty acyl-CoA + DG(12:0/16:0/0:0) => Coenzyme A + TG(12:0/16:0/27:0)
long-chain fatty acyl-CoA + DG(12:0/18:0/0:0) => Coenzyme A + TG(12:0/18:0/25:0)
long-chain fatty acyl-CoA + DG(14:0/14:0/0:0) => Coenzyme A + TG(14:0/14:0/27:0)
long-chain fatty acyl-CoA + DG(14:0/26:0/0:0) => Coenzyme A + TG(14:0/15:0/26:0)
long-chain fatty acyl-CoA + DG(14:0/16:0/0:0) => Coenzyme A + TG(14:0/16:0/25:0)
long-chain fatty acyl-CoA + DG(15:0/25:0/0:0) => Coenzyme A + TG(15:0/15:0/25:0)
long-chain fatty acyl-CoA + DG(15:0/24:0/0:0) => Coenzyme A + TG(15:0/16:0/24:0)
long-chain fatty acyl-CoA + DG(15:0/22:0/0:0) => Coenzyme A + TG(15:0/18:0/22:0)
long-chain fatty acyl-CoA + DG(15:0/20:0/0:0) => Coenzyme A + TG(15:0/20:0/20:0)
long-chain fatty acyl-CoA + DG(10:0/30:0/0:0) => Coenzyme A + TG(10:0/16:0/30:0)
long-chain fatty acyl-CoA + DG(10:0/28:0/0:0) => Coenzyme A + TG(10:0/18:0/28:0)
long-chain fatty acyl-CoA + DG(10:0/26:0/0:0) => Coenzyme A + TG(10:0/20:0/26:0)
long-chain fatty acyl-CoA + DG(10:0/24:0/0:0) => Coenzyme A + TG(10:0/22:0/24:0)
long-chain fatty acyl-CoA + DG(12:0/30:0/0:0) => Coenzyme A + TG(12:0/14:0/30:0)
long-chain fatty acyl-CoA + DG(12:0/15:0/0:0) => Coenzyme A + TG(12:0/15:0/29:0)
long-chain fatty acyl-CoA + DG(12:0/28:0/0:0) => Coenzyme A + TG(12:0/16:0/28:0)
long-chain fatty acyl-CoA + DG(12:0/26:0/0:0) => Coenzyme A + TG(12:0/18:0/26:0)
long-chain fatty acyl-CoA + DG(12:0/24:0/0:0) => Coenzyme A + TG(12:0/20:0/24:0)
long-chain fatty acyl-CoA + DG(12:0/22:0/0:0) => Coenzyme A + TG(12:0/22:0/22:0)
long-chain fatty acyl-CoA + DG(14:0/28:0/0:0) => Coenzyme A + TG(14:0/14:0/28:0)
long-chain fatty acyl-CoA + DG(14:0/15:0/0:0) => Coenzyme A + TG(14:0/15:0/27:0)
long-chain fatty acyl-CoA + DG(14:0/26:0/0:0) => Coenzyme A + TG(14:0/16:0/26:0)
long-chain fatty acyl-CoA + DG(14:0/24:0/0:0) => Coenzyme A + TG(14:0/18:0/24:0)
long-chain fatty acyl-CoA + DG(14:0/22:0/0:0) => Coenzyme A + TG(14:0/20:0/22:0)
long-chain fatty acyl-CoA + DG(15:0/26:0/0:0) => Coenzyme A + TG(15:0/15:0/26:0)
long-chain fatty acyl-CoA + DG(15:0/25:0/0:0) => Coenzyme A + TG(15:0/16:0/25:0)
long-chain fatty acyl-CoA + DG(16:0/24:0/0:0) => Coenzyme A + TG(16:0/16:0/24:0)
long-chain fatty acyl-CoA + DG(16:0/22:0/0:0) => Coenzyme A + TG(16:0/18:0/22:0)
long-chain fatty acyl-CoA + DG(16:0/20:0/0:0) => Coenzyme A + TG(16:0/20:0/20:0)
long-chain fatty acyl-CoA + DG(18:0/20:0/0:0) => Coenzyme A + TG(18:0/18:0/20:0)
long-chain fatty acyl-CoA + DG(10:0/18:0/0:0) => Coenzyme A + TG(10:0/18:0/29:0)
long-chain fatty acyl-CoA + DG(10:0/20:0/0:0) => Coenzyme A + TG(10:0/20:0/27:0)
long-chain fatty acyl-CoA + DG(10:0/25:0/0:0) => Coenzyme A + TG(10:0/22:0/25:0)
long-chain fatty acyl-CoA + DG(12:0/30:0/0:0) => Coenzyme A + TG(12:0/15:0/30:0)
long-chain fatty acyl-CoA + DG(12:0/16:0/0:0) => Coenzyme A + TG(12:0/16:0/29:0)
long-chain fatty acyl-CoA + DG(12:0/18:0/0:0) => Coenzyme A + TG(12:0/18:0/27:0)
long-chain fatty acyl-CoA + DG(12:0/20:0/0:0) => Coenzyme A + TG(12:0/20:0/25:0)
long-chain fatty acyl-CoA + DG(14:0/14:0/0:0) => Coenzyme A + TG(14:0/14:0/29:0)
long-chain fatty acyl-CoA + DG(14:0/28:0/0:0) => Coenzyme A + TG(14:0/15:0/28:0)
long-chain fatty acyl-CoA + DG(14:0/16:0/0:0) => Coenzyme A + TG(14:0/16:0/27:0)
long-chain fatty acyl-CoA + DG(14:0/18:0/0:0) => Coenzyme A + TG(14:0/18:0/25:0)
long-chain fatty acyl-CoA + DG(15:0/27:0/0:0) => Coenzyme A + TG(15:0/15:0/27:0)
long-chain fatty acyl-CoA + DG(15:0/26:0/0:0) => Coenzyme A + TG(15:0/16:0/26:0)
long-chain fatty acyl-CoA + DG(15:0/24:0/0:0) => Coenzyme A + TG(15:0/18:0/24:0)
long-chain fatty acyl-CoA + DG(15:0/22:0/0:0) => Coenzyme A + TG(15:0/20:0/22:0)
long-chain fatty acyl-CoA + DG(16:0/25:0/0:0) => Coenzyme A + TG(16:0/16:0/25:0)

## Pathways
Triacylglycerol metabolism (PW002695); Triacylglycerol metabolism TG(10:0/10:0/10:0) (PW007514); Triacylglycerol metabolism TG(10:0/10:0/12:0) (PW007575); Triacylglycerol metabolism TG(10:0/10:0/14:0) (PW007576); Triacylglycerol metabolism TG(10:0/10:0/14:1(9Z)) (PW007578); Glycerolipid metabolism (ec00561)

## Metabolites
Coenzyme A; TG(16:0/16:0/16:0); Trimyristin; hydron; TG(18:0/18:0/18:0); DG(16:0/16:0/0:0); TG(12:0/12:0/18:1(9Z)); TG(12:0/14:0/16:0); TG(12:0/14:0/16:1(9Z)); TG(12:0/14:1(9Z)/16:1(9Z)); TG(12:0/16:0/16:0); TG(12:0/16:0/16:1(9Z)); TG(12:0/16:0/18:1(9Z)); TG(12:0/16:1(9Z)/16:1(9Z)); TG(12:0/16:1(9Z)/18:1(9Z)); TG(14:0/16:0/16:0); TG(14:0/16:0/16:1(9Z)); TG(14:0/16:1(9Z)/16:1(9Z)); TG(16:0/16:0/18:0); DG(14:0/14:0/0:0); TG(10:0/10:0/10:0); TG(10:0/10:0/12:0); TG(10:0/10:0/14:0); TG(10:0/12:0/12:0); TG(10:0/10:0/14:1(9Z)); TG(10:0/10:0/16:0); TG(10:0/12:0/14:0); TG(12:0/12:0/12:0); TG(10:0/10:0/16:1(9Z)); TG(10:0/12:0/14:1(9Z)); TG(10:0/10:0/18:0); TG(10:0/12:0/16:0); TG(10:0/14:0/14:0); TG(12:0/12:0/14:0); TG(10:0/10:0/18:1(9Z)); TG(10:0/12:0/16:1(9Z)); TG(10:0/14:0/14:1(9Z)); TG(12:0/12:0/14:1(9Z)); TG(10:0/10:0/20:0); TG(10:0/12:0/18:0); TG(10:0/14:0/16:0); TG(10:0/15:0/15:0); TG(12:0/12:0/16:0); TG(12:0/14:0/14:0); TG(10:0/10:0/20:1(13Z)); TG(10:0/12:0/18:1(9Z)); TG(10:0/14:0/16:1(9Z)); TG(10:0/14:1(9Z)/16:0); TG(10:0/15:0/15:1(9Z)); TG(12:0/12:0/16:1(9Z)); TG(12:0/14:0/14:1(9Z)); TG(10:0/14:1(9Z)/16:1(9Z)); TG(10:0/15:1(9Z)/15:1(9Z)); TG(12:0/14:1(9Z)/14:1(9Z)); TG(10:0/10:0/22:0); TG(10:0/12:0/20:0); TG(10:0/14:0/18:0); TG(10:0/16:0/16:0); TG(12:0/12:0/18:0); TG(12:0/15:0/15:0); TG(10:0/10:0/22:1(13Z)); TG(10:0/12:0/20:1(13Z)); TG(10:0/14:0/18:1(9Z)); TG(10:0/14:1(9Z)/18:0); TG(10:0/16:0/16:1(9Z)); TG(12:0/14:1(9Z)/16:0); TG(12:0/15:0/15:1(9Z)); TG(14:0/14:0/14:1(9Z)); TG(10:0/14:1(9Z)/18:1(9Z)); TG(10:0/16:1(9Z)/16:1(9Z)); TG(12:0/15:1(9Z)/15:1(9Z)); TG(14:0/14:1(9Z)/14:1(9Z)); TG(14:1(9Z)/14:1(9Z)/14:1(9Z)); TG(10:0/15:0/18:0); TG(12:0/15:0/16:0); TG(14:0/14:0/15:0); TG(10:0/10:0/23:1(9Z)); TG(10:0/15:0/18:1(9Z)); TG(10:0/15:1(9Z)/18:0); TG(12:0/15:0/16:1(9Z)); TG(12:0/15:1(9Z)/16:0); TG(14:0/14:0/15:1(9Z)); TG(14:0/14:1(9Z)/15:0); TG(10:0/15:1(9Z)/18:1(9Z)); TG(12:0/15:1(9Z)/16:1(9Z)); TG(14:0/14:1(9Z)/15:1(9Z)); TG(14:1(9Z)/14:1(9Z)/15:0); TG(10:0/10:0/24:0); TG(10:0/12:0/22:0); TG(10:0/14:0/20:0); TG(10:0/16:0/18:0); TG(12:0/12:0/20:0); TG(12:0/14:0/18:0); TG(14:0/14:0/16:0); TG(14:0/15:0/15:0); TG(10:0/10:0/24:1(15Z)); TG(10:0/12:0/22:1(13Z)); TG(10:0/14:0/20:1(13Z)); TG(10:0/14:1(9Z)/20:0); TG(10:0/16:0/18:1(9Z)); TG(10:0/16:1(9Z)/18:0); TG(12:0/12:0/20:1(13Z)); TG(12:0/14:0/18:1(9Z)); TG(12:0/14:1(9Z)/18:0); TG(14:0/14:0/16:1(9Z)); TG(14:0/14:1(9Z)/16:0); TG(14:0/15:0/15:1(9Z)); TG(14:1(9Z)/15:0/15:0); TG(10:0/14:1(9Z)/20:1(13Z)); TG(10:0/16:1(9Z)/18:1(9Z)); TG(12:0/14:1(9Z)/18:1(9Z)); TG(14:0/14:1(9Z)/16:1(9Z)); TG(14:0/15:1(9Z)/15:1(9Z)); TG(14:1(9Z)/14:1(9Z)/16:0); TG(14:1(9Z)/15:0/15:1(9Z)); TG(10:0/10:0/25:0); TG(10:0/15:0/20:0); TG(12:0/15:0/18:0); TG(14:0/15:0/16:0); TG(15:0/15:0/15:0); TG(10:0/10:0/25:1(15Z)); TG(10:0/12:0/23:1(9Z)); TG(10:0/15:0/20:1(13Z)); TG(10:0/15:1(9Z)/20:0); TG(12:0/15:0/18:1(9Z)); TG(12:0/15:1(9Z)/18:0); TG(14:0/15:0/16:1(9Z)); TG(14:0/15:1(9Z)/16:0); TG(14:1(9Z)/15:0/16:0); TG(15:0/15:0/15:1(9Z)); TG(10:0/15:1(9Z)/20:1(13Z)); TG(12:0/15:1(9Z)/18:1(9Z)); TG(14:0/15:1(9Z)/16:1(9Z)); TG(14:1(9Z)/15:0/16:1(9Z)); TG(14:1(9Z)/15:1(9Z)/16:0); TG(15:0/15:1(9Z)/15:1(9Z)); TG(14:1(9Z)/15:1(9Z)/16:1(9Z)); TG(15:1(9Z)/15:1(9Z)/15:1(9Z)); TG(10:0/10:0/26:0); TG(10:0/12:0/24:0); TG(10:0/14:0/22:0); TG(10:0/16:0/20:0); TG(10:0/18:0/18:0); TG(12:0/12:0/22:0); TG(12:0/14:0/20:0); TG(12:0/16:0/18:0); TG(14:0/14:0/18:0); TG(15:0/15:0/16:0); TG(10:0/10:0/26:1(5Z)); TG(10:0/12:0/24:1(15Z)); TG(10:0/14:0/22:1(13Z)); TG(10:0/14:1(9Z)/22:0); TG(10:0/16:0/20:1(13Z)); TG(10:0/16:1(9Z)/20:0); TG(10:0/18:0/18:1(9Z)); TG(12:0/12:0/22:1(13Z)); TG(12:0/14:0/20:1(13Z)); TG(12:0/14:1(9Z)/20:0); TG(12:0/16:1(9Z)/18:0); TG(14:0/14:0/18:1(9Z)); TG(14:0/14:1(9Z)/18:0); TG(14:1(9Z)/16:0/16:0); TG(15:0/15:0/16:1(9Z)); TG(15:0/15:1(9Z)/16:0); TG(10:0/14:1(9Z)/22:1(13Z)); TG(10:0/16:1(9Z)/20:1(13Z)); TG(10:0/18:1(9Z)/18:1(9Z)); TG(12:0/14:1(9Z)/20:1(13Z)); TG(14:0/14:1(9Z)/18:1(9Z)); TG(14:1(9Z)/14:1(9Z)/18:0); TG(14:1(9Z)/16:0/16:1(9Z)); TG(15:0/15:1(9Z)/16:1(9Z)); TG(15:1(9Z)/15:1(9Z)/16:0); TG(10:0/10:0/27:0); TG(10:0/12:0/25:0); TG(10:0/15:0/22:0); TG(12:0/15:0/20:0); TG(14:0/15:0/18:0); TG(15:0/16:0/16:0); TG(10:0/10:0/28:0); TG(10:0/12:0/26:0); TG(10:0/14:0/24:0); TG(10:0/16:0/22:0); TG(10:0/18:0/20:0); TG(12:0/12:0/24:0); TG(12:0/14:0/22:0); TG(12:0/16:0/20:0); TG(12:0/18:0/18:0); TG(14:0/14:0/20:0); TG(14:0/16:0/18:0); TG(15:0/15:0/18:0); TG(10:0/10:0/29:0); TG(10:0/12:0/27:0); TG(10:0/14:0/25:0); TG(10:0/15:0/24:0); TG(12:0/12:0/25:0); TG(12:0/15:0/22:0); TG(14:0/15:0/20:0); TG(15:0/16:0/18:0); TG(10:0/10:0/30:0); TG(10:0/12:0/28:0); TG(10:0/14:0/26:0); TG(10:0/15:0/25:0); TG(10:0/16:0/24:0); TG(10:0/18:0/22:0); TG(10:0/20:0/20:0); TG(12:0/12:0/26:0); TG(12:0/14:0/24:0); TG(12:0/16:0/22:0); TG(12:0/18:0/20:0); TG(14:0/14:0/22:0); TG(14:0/16:0/20:0); TG(14:0/18:0/18:0); TG(15:0/15:0/20:0); TG(10:0/12:0/29:0); TG(10:0/14:0/27:0); TG(10:0/15:0/26:0); TG(10:0/16:0/25:0); TG(12:0/12:0/27:0); TG(12:0/14:0/25:0); TG(12:0/15:0/24:0); TG(14:0/15:0/22:0); TG(15:0/16:0/20:0); TG(15:0/18:0/18:0); TG(10:0/12:0/30:0); TG(10:0/14:0/28:0); TG(10:0/15:0/27:0); TG(10:0/16:0/26:0); TG(10:0/18:0/24:0); TG(10:0/20:0/22:0); TG(12:0/12:0/28:0); TG(12:0/14:0/26:0); TG(12:0/15:0/25:0); TG(12:0/16:0/24:0); TG(12:0/18:0/22:0); TG(12:0/20:0/20:0); TG(14:0/14:0/24:0); TG(14:0/16:0/22:0); TG(14:0/18:0/20:0); TG(15:0/15:0/22:0); TG(16:0/16:0/20:0); TG(16:0/18:0/18:0); TG(10:0/14:0/29:0); TG(10:0/15:0/28:0); TG(10:0/16:0/27:0); TG(10:0/18:0/25:0); TG(12:0/12:0/29:0); TG(12:0/14:0/27:0); TG(12:0/15:0/26:0); TG(12:0/16:0/25:0); TG(14:0/14:0/25:0); TG(14:0/15:0/24:0); TG(15:0/16:0/22:0); TG(15:0/18:0/20:0); TG(10:0/14:0/30:0); TG(10:0/15:0/29:0); TG(10:0/16:0/28:0); TG(10:0/18:0/26:0); TG(10:0/20:0/24:0); TG(10:0/22:0/22:0); TG(12:0/12:0/30:0); TG(12:0/14:0/28:0); TG(12:0/15:0/27:0); TG(12:0/16:0/26:0); TG(12:0/18:0/24:0); TG(12:0/20:0/22:0); TG(14:0/14:0/26:0); TG(14:0/15:0/25:0); TG(14:0/16:0/24:0); TG(14:0/18:0/22:0); TG(14:0/20:0/20:0); TG(15:0/15:0/24:0); TG(16:0/16:0/22:0); TG(16:0/18:0/20:0); TG(10:0/15:0/30:0); TG(10:0/16:0/29:0); TG(10:0/18:0/27:0); TG(10:0/20:0/25:0); TG(12:0/14:0/29:0); TG(12:0/15:0/28:0); TG(12:0/16:0/27:0); TG(12:0/18:0/25:0); TG(14:0/14:0/27:0); TG(14:0/15:0/26:0); TG(14:0/16:0/25:0); TG(15:0/15:0/25:0); TG(15:0/16:0/24:0); TG(15:0/18:0/22:0); TG(15:0/20:0/20:0); TG(10:0/16:0/30:0); TG(10:0/18:0/28:0); TG(10:0/20:0/26:0); TG(10:0/22:0/24:0); TG(12:0/14:0/30:0); TG(12:0/15:0/29:0); TG(12:0/16:0/28:0); TG(12:0/18:0/26:0); TG(12:0/20:0/24:0); TG(12:0/22:0/22:0); TG(14:0/14:0/28:0); TG(14:0/15:0/27:0); TG(14:0/16:0/26:0); TG(14:0/18:0/24:0); TG(14:0/20:0/22:0); TG(15:0/15:0/26:0); TG(15:0/16:0/25:0); TG(16:0/16:0/24:0); TG(16:0/18:0/22:0); TG(16:0/20:0/20:0); TG(18:0/18:0/20:0); TG(10:0/18:0/29:0); TG(10:0/20:0/27:0); TG(10:0/22:0/25:0); TG(12:0/15:0/30:0); TG(12:0/16:0/29:0); TG(12:0/18:0/27:0); TG(12:0/20:0/25:0); TG(14:0/14:0/29:0); TG(14:0/15:0/28:0); TG(14:0/16:0/27:0); TG(14:0/18:0/25:0); TG(15:0/15:0/27:0); TG(15:0/16:0/26:0); TG(15:0/18:0/24:0); TG(15:0/20:0/22:0); TG(16:0/16:0/25:0)

## Gene Ontology
Function: catalytic activity; transferase activity; transferase activity, transferring acyl groups; transferase activity, transferring acyl groups other than amino-acyl groups

## References
PMID 9169874, PMID 11751830, PMID 11741946, PMID 11751875, PMID 14562095, PMID 14562106, PMID 14640980, PMID 15155725, PMID 17330950, PMID 18407956